Nitrate reduction (assimilation) in Photobacterium profundum (strain SS9)

Class: Nitrogen metabolism

Member: Cytochrome c-552, gene nrfA (PBPRA1258), UniProt Q6LSQ7, EC 1.7.2.2
  6 Fe(III)-[cytochrome c] + NH4(+) + 2 H2O = 6 Fe(II)-[cytochrome c] + nitrite + 8 H(+) [RHEA:13089]
  Cofactors: Ca(2+), heme c
  Location: Periplasm
  Evidence for the pathway: by sequence model
